Pathway figure: Iron metabolism, ferroptosis, and lncRNA in cancer: knowns and unknowns
Paper: Iron metabolism, ferroptosis, and lncRNA in cancer: knowns and unknowns. Lei QU, et al. J Zhejiang Univ Sci B. 2022 Oct 15;23(10):844-862. PMC9561407, F3
Automatic matches of the figure's words to Homo sapiens gene names (unchecked): MT1DP, SLC7A11, OIP5-AS1, LINC00336, GABPB1, MIR6852, CBS, PROM2, LINC00618, GABPB1-AS1, GPX4, ACSL4, LPCAT3, SLC3A2, G3BP1

Caption: Involvement of lncRNA in ferroptosis. LncRNA OIP5-AS1 functions as a miRNA sponge to silence miRNA-128-3p, stabilizing SLC7A11 mRNA and inhibiting ferroptosis. Nuclear-localized lncRNA LINC00618 interacts with LSH to epigenetically block the expression of SLC7A11 and cause increased lipid ROS and iron, thus accelerating ferroptosis. Tumor suppressor lncRNA P53RRA can displace p53 to form a cytosolic P53RRA-G3BP1 complex, which leads to greater retention of p53 in the nucleus and blocks the expression of SLC7A11, finally causing cell-cycle arrest and ferroptosis. LncRNA LINC00336 acts as a miRNA sponge for CBS, which acts as a marker of trans-sulphuration pathway activity and further inhibits ferroptosis by decreasing intracellular levels of iron and lipid ROS. By inhibiting the recruitment of p53 to the promoter of ELAV-like (ELAVL) RNA-binding protein, LSH promotes ELAVL1 expression and further assists the stabilization of LINC00336. LncRNA RP11-89 promotes the expression of PROM2 by acting as an RNA sponge to silence the expression of miR-129-5p, which enhances the PROM2-mediated formation of ferritin-containing MVBs and the release of iron, and finally promotes ferroptosis resistance. LncRNA MT1DP downregulates the expression of NRF2 by stabilizing the expression of miR-365a-3p and finally promotes ferroptosis. LncRNA GABPB1-AS1 inhibits the translation of GABPB1 by blocking its recruitment to polysomes and binding with eIF4A, and finally promotes ferroptosis of HCC cells. The right upper panel shows the critical processes involved in ferroptosis; the details can be seen in Fig. 1d. LncRNA: long noncoding RNA; OIP5-AS1: Opa-interacting protein 5-antisense RNA 1; miRNA: microRNA; SLC7A11: solute carrier family 7 member 11; mRNA: messenger RNA; LINC00618: long intergenic non-protein coding RNA 618; LSH: lymphoid-specific helicase; ROS: reactive oxygen species; P53RRA: p53-related lncRNA; G3BP1: GTPase-activating protein (SH3 domain)-binding protein 1; CBS: cystathionine-β-synthase; ELAV: embryonic lethal, abnormal vision; ELAVL1: ELAV-like protein 1; PROM2: prominin 2; MVBs: multivesicular bodies; MT1DP: metallothionein 1D pseudogene; NRF2: nuclear factor erythroid 2-related factor 2; GABPB1: GA-binding protein transcription factor subunit β1; eIF4A: eukaryotic initiation factor-4A; HCC: hepatocellular carcinoma; CoA: coenzyme A; ACSL4: acyl-CoA synthetase long-chain family member 4; LPCAT3: lysophosphatidylcholine acyltransferase 3; ALOX: arachidonate lipoxygenase; PL: phospholipid; PUFA: polyunsaturated fatty acid; PLOOH: phospholipid hydroperoxide; GCL: glutamate-cysteine ligase; GS: glutathione synthase; Glu: glutamate; Gly: glycine; GSH: glutathione; GPX4: glutathione peroxidase 4; Cfp1: CXXC finger protein 1.
